Etelcalcetide hydrochloride (JAN/USAN)
KEGG drug D10677
Also called: Velcalcetide hydrochloride (USAN); Parsabiv (TN)

[Properties]
* Formula: C38H73N21O10S2. xHCl

[Efficacy]
* Antihyperparathyroidism, Calcium-sensing receptor agonist

[Diseases]
* Secondary hyperparathyroidism

[Targets]
* CASR

[Pathways of the targets]
* NOD-like receptor signaling pathway (hsa04621)
* Parathyroid hormone synthesis, secretion and action (hsa04928)

[Networks]
* CaSR-PTH signaling (nt06318)

[Interactions]
* Drug interaction

[Classification]
* Anatomical Therapeutic Chemical (ATC) classification > H SYSTEMIC HORMONAL PREPARATIONS, EXCL. SEX HORMONES AND INSULINS > H05 CALCIUM HOMEOSTASIS > H05B ANTI-PARATHYROID AGENTS > H05BX Other anti-parathyroid agents > H05BX04 Etelcalcetide
* USP drug classification > Metabolic Bone Disease Agents > Calcium-sensing Receptor Agonist > Etelcalcetide
* Therapeutic category of drugs in Japan > 3  Agents affecting metabolism > 39  Other agents affecting metabolism > 399  Miscellaneous > 3999  Others
* Target-based classification of drugs > G Protein-coupled receptors > Metabotropic glutamate receptor family > Calcium-sensing > CASR
* New drug approvals in the USA [br08319.html] > New molecular entities and new therapeutic biological products
* New drug approvals in Europe [br08329.html] > European public assessment reports (EPAR) authorised medicine
* New drug approvals in Japan [br08318.html] > Drugs with new active ingredients
* New drug approvals in the USA, Europe and Japan [br08328.html] > Approval dates by FDA, EMA and PMDA

[Comment]
* Treatment of secondary hyperparathyroidism associated with chronic kidney disease
* Therapeutic category: 3999
* ATC code: H05BX04
* Chemical structure group: DG01856
* Product (DG01856): D10677<JP/US>

[Cross-references]
* CAS: 1334237-71-6
* PubChem: 254741638
